Possible Homo sapiens genes, matched automatically to the figure's text: C3, C1S, MASP1, C2, C4B, C4A, C7, C6

Caption: Overview of the complement system and therapeutic targets. The complement system is comprised of soluble, membrane bound, and regulatory proteins, and may be activated via three distinct pathways: classical, lectin, and alternative. These pathways converge on the common pathway with the formation of a C3 convertase which splits C3 into C3a and C3b. C3b complexes to the C3 convertases to form a C5 convertase, which splits C5 and triggers assembly of the MAC, making up the terminal pathway. Complement functions include cell lysis via MAC insertion into cell membranes and chemotaxis and inflammation regulated by split proteins C3a and C5a. Therapeutics targeting several complement components have been developed, including C1 INH which inactivates C1s, C1r and MASP-1 and -2, thus preventing spontaneous activation of the classical and lectin pathways. Sutimlimab is an anti-C1s mAb approved for cold agglutinin disease. sCR1, and versions of this molecule such as mirococept inhibit C3 and C5 convertases, among other functions. Multiple C3 targeting therapeutics have been developed, such as compstatin and C3 siRNA. C5 and C5aR have been targeted by drugs such as eculizumab (anti-C5 mAb), C5aR antagonist, and C5aR siRNA.
Paper: Complement-targeting therapeutics for ischemia-reperfusion injury in transplantation and the potential for ex vivo delivery. Isabel F. Delaura, et al. Front Immunol. 2022;13:1000172. PMC9626853, F1
Pathway figure: Complement-targeting therapeutics for ischemia-reperfusion injury in transplantation and the potential for ex vivo delivery
